meta-Substituted 3-methoxybenzene-1,2-diol:oxygen oxidoreductase (ortho-quinone-forming)
KEGG reaction R13522

[Equation]
2 meta-Substituted 3-methoxybenzene-1,2-diol + Oxygen <=> 2 meta-Substituted 3-methoxy-1,2-benzoquinone + 2 H2O

[Compounds]
  H2O (C00001, H2O)
  Oxygen (C00007, O2)
  meta-Substituted 3-methoxy-1,2-benzoquinone (C23056, C7H5O3R)
  meta-Substituted 3-methoxybenzene-1,2-diol (C23060)

[Enzymes]
  ortho-methoxyphenolase (EC 1.14.18.13)
